Candidate Homo sapiens genes, from OCR of the figure and alias matching: LRP1, FURIN, EEF2, ROCK1

Caption: Proposed model of Cholix-induced cell death pathways. The cell death signal pathways in HepG2 cells [], hepatocytes [,], and HeLa cells [] are shown. This figure is described in the “Conclusion”. Marvin ChemAxon was used for drawing ADP-ribosylated diphthamide (https://www.chemaxon.com).
Paper: Cell Death Signaling Pathway Induced by Cholix Toxin, a Cytotoxin and eEF2 ADP-Ribosyltransferase Produced by Vibrio cholerae. Kohei Ogura, et al. Toxins (Basel). 2021 Jan;13(1):12. PMC7824611, F5
Pathway figure: Proposed model of Cholix-induced cell death pathways
